Functional signaling pathway analysis of lung adenocarcinomas identifies novel therapeutic targets for KRAS mutant tumors
Functional signaling pathway analysis of lung adenocarcinomas identifies novel therapeutic targets for KRAS mutant tumors. Elisa Baldelli, et al. Oncotarget. 2015 Oct 20;6(32):32368-32379. PMC4741699, F1

Only correlations with p < 0.0003 are shown.

Automatic matches of the figure's words to Homo sapiens gene names (unchecked): KRAS, MDM2, CD44, PDGFRB, MTOR, GSK3A, PTEN, PAK2, ELK1, EGFR, SHE, PAK1, SMAD2, SMAD1, SMAD5, SMAD9, TYK2
